Etoposide (part 3 of 5)
Homo sapiens, Comparative Toxicogenomics Database, MeSH D005047

- Acetylcysteine inhibits the reaction [Etoposide results in increased phosphorylation of MAPK3 protein] (PMID 16014620)
- U 0126 inhibits the reaction [Etoposide results in increased phosphorylation of MAPK3 protein] (PMID 26046675)
- MATN2 protein affects the susceptibility to Etoposide (PMID 16217747)
- MBP protein affects the susceptibility to Etoposide (PMID 16217747)
- Wortmannin promotes the reaction [Etoposide results in decreased expression of MCL1 protein] (PMID 17935137)
- MDFIC protein affects the susceptibility to Etoposide (PMID 16217747)
- benzyloxycarbonylleucyl-leucyl-leucine aldehyde promotes the reaction [Etoposide promotes the reaction [MDM2 protein binds to TOP2A protein]] (PMID 17575151)
- Cadmium Chloride affects the reaction [Etoposide results in increased phosphorylation of MDM2 protein] (PMID 25744307)
- Etoposide promotes the reaction [MDM2 protein binds to TOP2A protein] (PMID 17575151)
- MDM2 promoter SNP results in decreased susceptibility to Etoposide (PMID 17575151)
- Wortmannin promotes the reaction [Etoposide results in increased phosphorylation of MDM2 protein] (PMID 17935137)
- MIR654 mRNA results in increased susceptibility to Etoposide (PMID 20145152)
- MIR765 mRNA results in increased susceptibility to Etoposide (PMID 20145152)
- MLANA protein affects the susceptibility to Etoposide (PMID 16217747)
- MLLT11 protein affects the susceptibility to Etoposide (PMID 16217747)
- pifithrin inhibits the reaction [Etoposide results in decreased expression of MMP1 protein] (PMID 18557930)
- MOCOS protein affects the susceptibility to Etoposide (PMID 16217747)
- MPO protein results in increased metabolism of Etoposide (PMID 16841962)
- XAF1 protein affects the reaction [Etoposide results in decreased expression of MT2A protein] (PMID 28507149)
- MTUS1 protein affects the susceptibility to Etoposide (PMID 16217747)
- MXI1 protein affects the susceptibility to Etoposide (PMID 16217747)
- MYC protein results in increased susceptibility to Etoposide (PMID 21324178)
- MYCN protein results in decreased susceptibility to Etoposide (PMID 10348353)
- 4-(4-((5-(4,5-dimethyl-2-nitrophenyl)-2-furanyl)methylene)-4,5-dihydro-3-methyl-5-oxo-1H-pyrazol-1-yl)benzoic acid inhibits the reaction [Etoposide results in increased acetylation of NABP2 protein] (PMID 26170237)
- NAP1L1 protein affects the susceptibility to Etoposide (PMID 16217747)
- NEDD9 protein affects the susceptibility to Etoposide (PMID 16217747)
- NFE2L2 mRNA results in decreased susceptibility to Etoposide (PMID 26708503)
- NFE2L2 protein affects the reaction [Etoposide results in increased expression of SRXN1 protein] (PMID 27982581)
- NFE2L2 protein affects the reaction [Etoposide results in increased expression of TP53 protein] (PMID 27982581)
- NFE2L2 protein results in decreased susceptibility to Etoposide (PMID 33148531)
- trigonelline inhibits the reaction [NFE2L2 protein results in decreased susceptibility to Etoposide] (PMID 33148531)
- NFKB1 protein affects the reaction [Etoposide results in increased expression of TP53 protein] (PMID 23396362)
- Wortmannin inhibits the reaction [Etoposide results in increased degradation of NFKBIA protein] (PMID 17935137)
- NIBAN1 protein affects the susceptibility to Etoposide (PMID 16217747)
- NMT2 protein affects the susceptibility to Etoposide (PMID 16217747)
- NQO1 protein affects the susceptibility to Etoposide (PMID 16217747)
- NR1H2 protein affects the susceptibility to Etoposide (PMID 25914138)
- Etoposide results in increased expression of and affects the localization of NR1H3 protein (PMID 25914138)
- NR1H3 protein affects the susceptibility to Etoposide (PMID 25914138)
- NR1I2 protein affects the susceptibility to Etoposide (PMID 17279585)
- Etoposide inhibits the reaction [6-(4-chlorophenyl)imidazo(2,1-b)(1,3)thiazole-5-carbaldehyde O-(3,4-dichlorobenzyl)oxime results in increased activity of NR1I3 protein] (PMID 30818834)
- NRIP1 protein affects the susceptibility to Etoposide (PMID 16217747)
- NUPR1 protein affects the susceptibility to Etoposide (PMID 16217747)
- OCA2 protein affects the susceptibility to Etoposide (PMID 16217747)
- 3',4'-dihydroxyflavone analog inhibits the reaction [Etoposide results in increased cleavage of PARP1 protein] (PMID 16014620)
- benzyloxycarbonyl-valyl-alanyl-aspartyl-fluoromethane inhibits the reaction [Etoposide results in increased cleavage of PARP1 protein] (PMID 30890322)
- [Colforsin co-treated with Theophylline] inhibits the reaction [Etoposide results in increased cleavage of PARP1 protein] (PMID 9454737)
- Nicotine inhibits the reaction [Etoposide results in increased cleavage of PARP1 protein] (PMID 20457658)
- PTEN protein modified form promotes the reaction [Etoposide results in increased cleavage of PARP1 protein] (PMID 16807353)
- PTEN protein promotes the reaction [Etoposide results in increased cleavage of PARP1 protein] (PMID 16807353)
- [trigonelline co-treated with Etoposide] results in increased cleavage of PARP1 protein (PMID 33148531)
- Wortmannin promotes the reaction [Etoposide results in increased cleavage of PARP1 protein] (PMID 17935137)
- XAF1 protein affects the reaction [Etoposide results in increased cleavage of PARP1 protein] (PMID 28507149)
- PBK protein affects the susceptibility to Etoposide (PMID 16217747)
- PDE4B protein affects the susceptibility to Etoposide (PMID 16217747)
- PDGFC protein affects the susceptibility to Etoposide (PMID 16217747)
- PGCKA1 protein affects the susceptibility to Etoposide (PMID 16217747)
- PHGDH protein affects the susceptibility to Etoposide (PMID 16217747)
- [Cisplatin co-treated with Etoposide] results in increased mutagenesis of PIGA (PMID 21826740)
- PIP5K1B protein affects the susceptibility to Etoposide (PMID 16217747)
- PLP1 protein affects the susceptibility to Etoposide (PMID 16217747)
- PMEL protein affects the susceptibility to Etoposide (PMID 16217747)
- PMP2 protein affects the susceptibility to Etoposide (PMID 16217747)
- PMP22 protein affects the susceptibility to Etoposide (PMID 16217747)
- POLR1H protein results in decreased susceptibility to Etoposide (PMID 14726695)
- Verapamil inhibits the reaction [POLR1H protein results in decreased susceptibility to Etoposide] (PMID 14726695)
- POMZP3 protein affects the susceptibility to Etoposide (PMID 16217747)
- Etoposide results in increased expression of and results in increased localization of PPP1R13L protein (PMID 17570360)
- PPP1R13L results in decreased susceptibility to Etoposide (PMID 19299014)
- Etoposide results in increased cleavage of and results in increased activity of PRKCD protein (PMID 19662097)
- PRKCZ protein results in increased susceptibility to Etoposide (PMID 21863889)
- PRKDC protein promotes the reaction [Etoposide results in increased phosphorylation of SP1 protein] (PMID 17441964)
- PRNP protein results in decreased susceptibility to Etoposide (PMID 15386405)
- PTEN protein results in increased susceptibility to Etoposide (PMID 17935137)
- Wortmannin inhibits the reaction [PTEN protein results in increased susceptibility to Etoposide] (PMID 17935137)
- PTGS2 mutant form inhibits the reaction [VEGFC protein results in decreased susceptibility to Etoposide] (PMID 24184161)
- RAB17 protein affects the susceptibility to Etoposide (PMID 16217747)
- RAB20 protein affects the susceptibility to Etoposide (PMID 16217747)
- RASIP1 protein affects the susceptibility to Etoposide (PMID 16217747)
- ABT-737 promotes the reaction [RASSF1 results in increased susceptibility to Etoposide] (PMID 21880625)
- RASSF1 results in increased susceptibility to Etoposide (PMID 21880625)
- [Colforsin co-treated with Theophylline] inhibits the reaction [Etoposide results in decreased phosphorylation of RB1 protein] (PMID 9454737)
- RB1 protein affects the susceptibility to Etoposide (PMID 17640669)
- RBM17 protein results in decreased susceptibility to Etoposide (PMID 16061639)
- RCAN1 protein affects the susceptibility to Etoposide (PMID 16217747)
- Estradiol inhibits the reaction [Etoposide results in increased expression of RIPK2 mRNA] (PMID 19426747)
- ROBO1 protein affects the susceptibility to Etoposide (PMID 16217747)
- ROPN1 protein affects the susceptibility to Etoposide (PMID 16217747)
- RPL6 protein results in decreased susceptibility to Etoposide (PMID 15846068)
- RUNX1 gene mutant form results in increased susceptibility to Etoposide (PMID 15217836)
- RUNX3 protein results in increased susceptibility to Etoposide (PMID 15756676)
- S100P protein affects the susceptibility to Etoposide (PMID 16217747)
- S100P protein results in increased susceptibility to Etoposide (PMID 18636193)
- SLC16A6 protein affects the susceptibility to Etoposide (PMID 16217747)
- SLC27A3 protein affects the susceptibility to Etoposide (PMID 16217747)
- Etoposide inhibits the reaction [Dihydrotestosterone results in increased expression of SLC45A3 mRNA] (PMID 20601956)
- SLC67A1 protein affects the susceptibility to Etoposide (PMID 16217747)
- SLC7A11 protein affects the susceptibility to Etoposide (PMID 31226288)
- SLC7A5 protein affects the susceptibility to Etoposide (PMID 16217747)
- Etoposide inhibits the reaction [SLCO2B1 protein results in increased uptake of Cascade Blue] (PMID 30863990)
- 4-(5-benzo(1,3)dioxol-5-yl-4-pyridin-2-yl-1H-imidazol-2-yl)benzamide inhibits the reaction [Etoposide results in increased phosphorylation of SMAD2 protein] (PMID 22363485)
- SMPDL3A protein affects the susceptibility to Etoposide (PMID 16217747)
- SOD2 protein results in decreased susceptibility to Etoposide (PMID 10759716)
- SORBS1 protein affects the susceptibility to Etoposide (PMID 16217747)
- SORBS2 protein affects the susceptibility to Etoposide (PMID 16217747)
- SORT1 protein affects the susceptibility to Etoposide (PMID 16217747)
- SOX10 protein affects the susceptibility to Etoposide (PMID 16217747)
- Wortmannin inhibits the reaction [Etoposide results in increased phosphorylation of SP1 protein] (PMID 17441964)
- SPP1 protein affects the susceptibility to Etoposide (PMID 16217747)
- SPTSSA protein affects the susceptibility to Etoposide (PMID 16217747)
- TP53 protein affects the reaction [Etoposide results in increased expression of SRXN1 protein] (PMID 27982581)
- ST6GALNAC2 protein affects the susceptibility to Etoposide (PMID 16217747)
- ST7 protein affects the susceptibility to Etoposide (PMID 16217747)
- STMN1 affects the susceptibility to Etoposide (PMID 17172428)
- TAPBP protein affects the susceptibility to Etoposide (PMID 38992170)
- TCFL5 protein affects the susceptibility to Etoposide (PMID 16217747)
- TDRD3 protein affects the susceptibility to Etoposide (PMID 16217747)
- TENT5A protein affects the susceptibility to Etoposide (PMID 16217747)
- TFAP2A protein affects the susceptibility to Etoposide (PMID 16217747)
- TFAP2A protein results in increased susceptibility to Etoposide (PMID 16204029)
- TFF3 protein affects the susceptibility to Etoposide (PMID 16217747)
- TFPI protein affects the susceptibility to Etoposide (PMID 16217747)
- TFPI2 protein affects the susceptibility to Etoposide (PMID 16217747)
- 1-cyclopropyl-4-(4-((5-methyl-3-(3-(4-(trifluoromethoxy)phenyl)-1,2,4-oxadiazol-5-yl)-1H-pyrazol-1-yl)methyl)pyridin-2-yl)piperazine inhibits the reaction [Etoposide results in decreased expression of TFRC protein] (PMID 33969609)
- TGDS protein affects the susceptibility to Etoposide (PMID 16217747)
- TMC6 protein affects the susceptibility to Etoposide (PMID 16217747)
- TMEM47 protein affects the susceptibility to Etoposide (PMID 16217747)
- TMEM97 protein affects the susceptibility to Etoposide (PMID 16217747)
- Etoposide inhibits the reaction [Dihydrotestosterone results in increased expression of TMPRSS2 mRNA] (PMID 20601956)
- TMSB4X protein results in decreased susceptibility to Etoposide (PMID 16364925)
- Etoposide promotes the reaction [TP53 protein binds to TNFRSF10B promoter] (PMID 15964798)
- Estradiol inhibits the reaction [Etoposide results in increased expression of TNFRSF12A mRNA] (PMID 19426747)
- TNKS protein affects the susceptibility to Etoposide (PMID 16217747)
- [Ciprofloxacin binds to TOP2A protein] inhibits the reaction [Etoposide binds to TOP2A protein] (PMID 21413765)
- delphinidin results in decreased susceptibility to [Etoposide affects the activity of TOP2A protein] (PMID 19182879)
- Etoposide metabolite inhibits the reaction [TOP2A protein binds to Nucleic Acids, Nucleotides, and Nucleosides] (PMID 27533850)
- Etoposide metabolite inhibits the reaction [TOP2A protein results in increased hydrolysis of Adenosine Triphosphate] (PMID 27533850)
- TOP2A gene mutant form results in decreased susceptibility to Etoposide (PMID 11676865)
- TOP2A protein modified form affects the susceptibility to Etoposide (PMID 12569090)
- TOP2A protein mutant form results in decreased susceptibility to Etoposide (PMID 11470519)
- TOP2A protein results in increased susceptibility to Etoposide (PMID 11531262)
- TOP2A results in decreased susceptibility to [Carboplatin co-treated with Etoposide co-treated with Ifosfamide] (PMID 11325482)
- TOP2A results in decreased susceptibility to [Cisplatin co-treated with Etoposide] (PMID 11325482)
- TOP2B protein mutant form results in decreased susceptibility to Etoposide (PMID 16239602)
- TOP2B protein mutant form results in increased susceptibility to Etoposide (PMID 15322234)
- 2,4,4'-trichlorobiphenyl inhibits the reaction [Etoposide results in increased expression of TP53 protein] (PMID 19751709)
- 2,4,5,2',5'-pentachlorobiphenyl inhibits the reaction [Etoposide results in increased expression of TP53 protein] (PMID 19751709)
- 3,4,5,3',4'-pentachlorobiphenyl inhibits the reaction [Etoposide results in increased expression of TP53 protein] (PMID 19751709)
- Cadmium Chloride affects the reaction [Etoposide results in increased phosphorylation of TP53 protein] (PMID 25744307)
- [Doxorubicin co-treated with Vincristine co-treated with Etoposide co-treated with Mitotane] results in decreased expression of TP53 protein (PMID 9815696)
- entinostat promotes the reaction [Etoposide results in increased expression of and results in increased acetylation of TP53 protein] (PMID 25699604)
- Etoposide promotes the reaction [entinostat results in increased expression of TP53 protein] (PMID 25699604)
- Etoposide promotes the reaction [TP53 protein results in increased chemical synthesis of benzo(a)pyrene 7,8-dihydrodiol] (PMID 29471073)
- Etoposide promotes the reaction [trichostatin A results in increased expression of TP53 protein] (PMID 25699604)
- Etoposide promotes the reaction [UF010 compound results in increased expression of TP53 protein] (PMID 25699604)
- [Etoposide results in increased acetylation of TP53 protein mutant form] which results in increased expression of UBE2C protein (PMID 27129209)
- Etoposide results in increased expression of and results in increased acetylation of TP53 protein (PMID 25699604)
- Etoposide results in increased phosphorylation of and affects the localization of TP53 protein (PMID 26259609)
- Etoposide results in increased phosphorylation of and results in increased activity of TP53 protein (PMID 16882877, 20299546, 25078064)
- Oxygen deficiency inhibits the reaction [Etoposide results in increased phosphorylation of TP53 protein] (PMID 23144690)
- pifithrin inhibits the reaction [Etoposide results in increased activity of TP53 protein] (PMID 16882877)
- Tetrachlorodibenzodioxin inhibits the reaction [Etoposide results in increased acetylation of TP53 protein] (PMID 20299546)
- Tetrachlorodibenzodioxin inhibits the reaction [Etoposide results in increased phosphorylation of and results in increased activity of TP53 protein] (PMID 20299546)
- TP53 affects the reaction [Etoposide results in increased expression of TPT1 mRNA] (PMID 24067374)
- TP53 protein affects the reaction [Etoposide results in decreased expression of UBE2C mRNA] (PMID 27129209)
- TP53 protein inhibits the reaction [Etoposide results in decreased expression of UBE2C protein] (PMID 27129209)
- TP53 protein results in increased susceptibility to Etoposide (PMID 21552291, 29471073)
- [TP53 protein results in increased susceptibility to Etoposide] which results in decreased chemical synthesis of benzo(a)pyrene 7,8-dihydrodiol (PMID 29471073)
- TP53 results in increased susceptibility to Etoposide (PMID 16882877)
- trichostatin A promotes the reaction [Etoposide results in increased expression of and results in increased acetylation of TP53 protein] (PMID 25699604)
- UF010 compound promotes the reaction [Etoposide results in increased expression of and results in increased acetylation of TP53 protein] (PMID 25699604)
- pifithrin inhibits the reaction [Etoposide results in increased expression of and affects the localization of TP53BP1 protein] (PMID 26259609)
- [[Etoposide results in increased expression of TP73 protein] which results in increased expression of VDR protein] which results in increased susceptibility to Calcitriol (PMID 17716971)
- TP73 protein affects the reaction [Etoposide results in increased expression of VDR mRNA] (PMID 17716971)
- 4-(4-fluorophenyl)-2-(4-hydroxyphenyl)-5-(4-pyridyl)imidazole inhibits the reaction [Etoposide affects the localization of TPP2 protein] (PMID 20643100)
- SB 203580 inhibits the reaction [Etoposide affects the localization of TPP2 protein] (PMID 20643100)
- U 0126 inhibits the reaction [Etoposide affects the localization of TPP2 protein] (PMID 20643100)
- TRIB2 protein affects the susceptibility to Etoposide (PMID 16217747)
- TRIM2 protein affects the susceptibility to Etoposide (PMID 16217747)
- TXN2 protein results in decreased susceptibility to Etoposide (PMID 12080052)
- TYMS gene polymorphism affects the susceptibility to Etoposide (PMID 15713801)
- TYRP1 protein affects the susceptibility to Etoposide (PMID 16217747)
- UBL3 protein affects the susceptibility to Etoposide (PMID 16217747)
- UGT1A1 gene polymorphism affects the susceptibility to Etoposide (PMID 12969965)
- UGT1A1 protein results in increased glucuronidation of Etoposide (PMID 17151191)
- UGT1A3 protein results in increased glucuronidation of Etoposide (PMID 17151191)
- UGT1A8 protein results in increased glucuronidation of Etoposide (PMID 17151191)
- UNC5C results in increased susceptibility to Etoposide (PMID 21600761)
- VCAM1 protein results in decreased susceptibility to Etoposide (PMID 10620629)
- VCAN protein affects the susceptibility to Etoposide (PMID 16217747)
- VDR gene polymorphism affects the susceptibility to Etoposide (PMID 15713801)
- VDR intron polymorphism affects the susceptibility to Etoposide (PMID 12969965)
- VEGFA mRNA results in decreased susceptibility to Etoposide (PMID 18494554)
- VEGFC protein results in decreased susceptibility to Etoposide (PMID 24184161)
- WIF1 protein results in increased susceptibility to Etoposide (PMID 15389810)
- WIPI1 protein affects the susceptibility to Etoposide (PMID 16217747)
- WNT3A protein results in increased susceptibility to Etoposide (PMID 19864107)
- WRN gene mutant form results in increased susceptibility to Etoposide (PMID 10725663)
- XAF1 protein results in increased susceptibility to Etoposide (PMID 15843754, 17570219)
- 2-(4-morpholinyl)-8-phenyl-4H-1-benzopyran-4-one inhibits the reaction [Etoposide results in increased expression of XRCC1 mRNA] (PMID 26046675)
- 2-(4-morpholinyl)-8-phenyl-4H-1-benzopyran-4-one inhibits the reaction [Etoposide results in increased expression of XRCC1 protein] (PMID 26046675)
- Resveratrol inhibits the reaction [Etoposide results in increased expression of XRCC1 mRNA] (PMID 26046675)
- Resveratrol inhibits the reaction [Etoposide results in increased expression of XRCC1 protein] (PMID 26046675)
- U 0126 inhibits the reaction [Etoposide results in increased expression of XRCC1 mRNA] (PMID 26046675)
- U 0126 inhibits the reaction [Etoposide results in increased expression of XRCC1 protein] (PMID 26046675)
- XRCC1 protein affects the susceptibility to Etoposide (PMID 26046675)
- XRCC4 results in decreased susceptibility to Etoposide (PMID 21785230)
- XRCC5 protein affects the susceptibility to Etoposide (PMID 12384553)
- ZDHHC11 protein affects the susceptibility to Etoposide (PMID 16217747)
- ZNF32 protein affects the susceptibility to Etoposide (PMID 16217747)

Effects on cell and tissue processes:
- 2-(4-morpholinyl)-8-phenyl-4H-1-benzopyran-4-one inhibits the reaction [Etoposide results in increased activation of protein kinase B activity], in Lung, Cell Line, Tumor (PMID 26046675)
- Etoposide results in increased activation of protein kinase B activity, in Lung, Cell Line, Tumor (PMID 26046675)
- Resveratrol inhibits the reaction [Etoposide results in increased activation of protein kinase B activity], in Lung, Cell Line, Tumor (PMID 26046675)
- 2-(2-amino-3-methoxyphenyl)-4H-1-benzopyran-4-one inhibits the reaction [Etoposide results in increased apoptotic DNA fragmentation], in Keratinocytes, Cell Line, Transformed (PMID 16014620)
- 3',4'-dihydroxyflavone analog inhibits the reaction [Etoposide results in increased apoptotic DNA fragmentation], in Keratinocytes, Cell Line, Transformed (PMID 16014620)
- 4-(N-methyl-N-nitrosamino)-1-(3-pyridyl)-1-butanone inhibits the reaction [Etoposide results in increased apoptotic DNA fragmentation], in Bronchi, Epithelial Cells, Cells, Cultured (PMID 12511591)
- [Cisplatin co-treated with Etoposide] results in increased apoptotic DNA fragmentation, in Lung, Cell Line, Tumor (PMID 18676776)
- Etoposide results in increased apoptotic DNA fragmentation, in Bronchi, Epithelial Cells, Cells, Cultured (PMID 12511591)
- Etoposide results in increased apoptotic DNA fragmentation, in Lung, Cell Line, Tumor (PMID 18676776)
- Etoposide results in increased apoptotic DNA fragmentation, in Jurkat Cells (PMID 10811113)
- Etoposide results in increased apoptotic DNA fragmentation, in HL-60 Cells (PMID 29966682, 8231252)
- Etoposide results in increased apoptotic DNA fragmentation, in Kidney, Cell Line (PMID 20626587)
- Etoposide results in increased apoptotic DNA fragmentation, in Keratinocytes, Cell Line, Transformed (PMID 16014620)
- Melatonin inhibits the reaction [Etoposide results in increased apoptotic DNA fragmentation], in Kidney, Cell Line (PMID 20626587)
- Nicotine inhibits the reaction [[Cisplatin co-treated with Etoposide] results in increased apoptotic DNA fragmentation], in Lung, Cell Line, Tumor (PMID 18676776)
- Nicotine inhibits the reaction [Etoposide results in increased apoptotic DNA fragmentation], in Bronchi, Epithelial Cells, Cells, Cultured (PMID 12511591)
- Nicotine inhibits the reaction [Etoposide results in increased apoptotic DNA fragmentation], in Lung, Cell Line, Tumor (PMID 18676776)
- [S-Nitroso-N-Acetylpenicillamine results in increased abundance of Nitric Oxide] inhibits the reaction [Etoposide results in increased apoptotic DNA fragmentation], in Jurkat Cells (PMID 10811113)
- Etoposide results in increased apoptotic nuclear changes, in Neural Stem Cells, Cell Line, Tumor (PMID 26124276)
- 2-(2-amino-3-methoxyphenyl)-4H-1-benzopyran-4-one inhibits the reaction [Etoposide results in increased apoptotic process], in Keratinocytes, Cell Line, Transformed (PMID 16014620)
- 2-(4-morpholinyl)-8-phenyl-4H-1-benzopyran-4-one inhibits the reaction [Nicotine inhibits the reaction [[Cisplatin co-treated with Etoposide] results in increased apoptotic process]], in Nose, Epithelial Cells, Tumor Cells, Cultured (PMID 20338106)
- 2-(4-morpholinyl)-8-phenyl-4H-1-benzopyran-4-one inhibits the reaction [Nicotine inhibits the reaction [Etoposide results in increased apoptotic process]], in Bronchi, Epithelial Cells, Cells, Cultured (PMID 12511591)
- 3-(3-chloro-4-hydroxyphenylamino)-4-(4-nitrophenyl)-1H-pyrrole-2,5-dione inhibits the reaction [Etoposide results in increased apoptotic process], in Hep G2 Cells (PMID 15475000)
- 3',4'-dihydroxyflavone analog inhibits the reaction [Etoposide results in increased apoptotic process], in Keratinocytes, Cell Line, Transformed (PMID 16014620)
- 3-methylquercetin promotes the reaction [Etoposide results in increased apoptotic process], in Keratinocytes, Cell Line, Transformed (PMID 16014620)
- 4-(4-((5-(4,5-dimethyl-2-nitrophenyl)-2-furanyl)methylene)-4,5-dihydro-3-methyl-5-oxo-1H-pyrazol-1-yl)benzoic acid promotes the reaction [Etoposide results in increased apoptotic process], in Bone and Bones, Cell Line, Tumor (PMID 26170237)
- 4-(4-fluorophenyl)-2-(4-hydroxyphenyl)-5-(4-pyridyl)imidazole inhibits the reaction [Etoposide results in increased apoptotic process], in Keratinocytes, Cell Line, Transformed (PMID 16014620)
- 4-(N-methyl-N-nitrosamino)-1-(3-pyridyl)-1-butanone inhibits the reaction [Etoposide results in increased apoptotic process], in Bronchi, Epithelial Cells, Cells, Cultured (PMID 12511591)
- 5-hydroxydecanoic acid inhibits the reaction [Diazoxide inhibits the reaction [Etoposide results in increased apoptotic process]], in HL-60 Cells (PMID 15326191)
